# diacylglycerol kinase (ATP)
EC 2.7.1.107
Class: Transferases > Transferring phosphorus-containing groups > Phosphotransferases with an alcohol group as acceptor
Systematic name: ATP:1,2-diacyl-sn-glycerol 3-phosphotransferase
Also called: diglyceride kinase (ambiguous); 1,2-diacylglycerol kinase (phosphorylating) (ambiguous); 1,2-diacylglycerol kinase (ambiguous); sn-1,2-diacylglycerol kinase (ambiguous); DG kinase (ambiguous); DGK (ambiguous); ATP:diacylglycerol phosphotransferase; arachidonoyl-specific diacylglycerol kinase; diacylglycerol:ATP kinase; ATP:1,2-diacylglycerol 3-phosphotransferase; diacylglycerol kinase (ATP dependent)

Reaction:
- ATP + 1,2-diacyl-sn-glycerol = ADP + 1,2-diacyl-sn-glycerol 3-phosphate

Reactions in KEGG:
- ATP + 1,2-Diacyl-sn-glycerol <=> ADP + Phosphatidate (R02240)

Substrates:
- ATP; 1,2-diacyl-sn-glycerol

Products:
- ADP; 1,2-diacyl-sn-glycerol 3-phosphate

Pathways:
- Glycerolipid metabolism (map00561)
- Glycerophospholipid metabolism (map00564)
- Metabolic pathways (map01100)
- Biosynthesis of secondary metabolites (map01110)

Comment:
- Involved in synthesis of membrane phospholipids and the neutral lipid triacylglycerol. Activity is stimulated by certain phospholipids [4,7]. In plants and animals the product 1,2-diacyl-sn-glycerol 3-phosphate is an important second messenger. cf. EC 2.7.1.174, diacylglycerol kinase (CTP).

Orthologs:
- diacylglycerol kinase (ATP) (dagK, K07029)
- diacylglycerol kinase (ATP) (dgkA, DGK, K00901): human DGKK, DGKA, DGKB, DGKG, DGKH, DGKQ, DGKZ, DGKE, DGKD, DGKI; Arabidopsis DGK3, DGK5, DGK6, DGK7, DGK1, DGK4, DGK2; E. coli dgkA

History:
- EC 2.7.1.107 created 1984, modified 2013

References:
- HOKIN LE and HOKIN MR. Diglyceride kinase and other path ways for phosphatidic acid synthesis in the erythrocyte membrane. Biochim Biophys Acta 67:470-84 (1963) PMID:13961253
- Weissbach H et al. Studies on the metabolism of ATP by isolated bacterial membranes: formation and metabolism of membrane-bound phosphatidic acid. Arch Biochem Biophys 147:249-54 (1971) PMID:4940043
- Daleo GR et al. Diglyceride kinase activity of microtubules. Characterization and comparison with the protein kinase and ATPase activities associated with vinblastine-isolated tubulin of chick embryonic muscles. Eur J Biochem 68:339-46 (1976) PMID:185051
- Walsh JP and Bell RM. sn-1,2-Diacylglycerol kinase of Escherichia coli. Structural and kinetic analysis of the lipid cofactor dependence. J Biol Chem 261:15062-9 (1986) PMID:3021764
- Russ E et al. Lipid-dependent membrane enzymes. Purification to homogeneity and further characterization of diacylglycerol kinase from Escherichia coli. Eur J Biochem 171:335-42 (1988) PMID:2828054
- Walsh JP and Bell RM. Diacylglycerol kinase from Escherichia coli. Methods Enzymol 209:153-62 (1992) PMID:1323028
- Wissing JB and Wagner KG. Diacylglycerol kinase from suspension cultured plant cells : characterization and subcellular localization. Plant Physiol 98:1148-53 (1992) PMID:16668739
